# 2-(glutathione-S-yl)-hydroquinone:glutathione oxidoreductase
KEGG reaction R11659

## Equation
2-(Glutathione-S-yl)-hydroquinone + Glutathione <=> Glutathione disulfide + Hydroquinone

## Compounds
- Glutathione (C00051, C10H17N3O6S)
- Glutathione disulfide (C00127, C20H32N6O12S2)
- Hydroquinone (C00530, C6H6O2)
- 2-(Glutathione-S-yl)-hydroquinone (C21563)

## Substrate-product pairs
- Hydroquinone / 2-(Glutathione-S-yl)-hydroquinone (RC03483)

## Enzymes
- glutathionyl-hydroquinone reductase (EC 1.8.5.7)

## Cross-references
- RHEA: 51939
